Organism: Caenorhabditis elegans
Source: miRTarBase
Content: experimentally tested microRNA to target interactions; genes are those of the organism named

Repressed targets with strong evidence (1):
- vav-1 (Protein vav;Protein vav-1): GFP reporter assay, YFP reporter assay, Reporter assay;Other (site ctgagtgtgacagcgctagtcat); PMID 16239437

microRNA: cel-miR-61-3p
